Type: chemical
Organism: Homo sapiens

Targets:
1. [this chemical] down-regulates SRC by chemical inhibition. PMID 11782488

Regulator: herbimycin
Identifier: CHEBI:5674